Possible Homo sapiens genes, matched automatically to the figure's text: DKK4, CTNNB1, LRP5

Caption: (A) Normoglycemic glucose promotes sustained expression of DKK4 protein. DKK4 antagonizes activation of canonical Wnt signaling by facilitating degradation of β–catenin in cytosol and thus reducing its transcriptional activation thereby causing decrease c-Myc level. Increased DKK4 expression affects progression of cells at S-phase of cell cycle and therefore limits proliferation of HCC cells. (B) High glucose diminishes DKK4 expression allowing activation of canonical Wnt signaling because of inactivation of β–catenin degradation complex, by Wnt3a proteins. Increase in β–catenin level enhances its transcriptional activity and promotes c-Myc expression which causes uncontrolled proliferation of HCC cells.
Paper: Glucose induced activation of canonical Wnt signaling pathway in hepatocellular carcinoma is regulated by DKK4. Surbhi Chouhan, et al. Sci Rep. 2016;6:27558. PMC4897783, F8
Pathway figure: Glucose induced activation of canonical Wnt signaling pathway in hepatocellular carcinoma is regulated by DKK4
